Caption: Functional SNPs in amino acid biosynthesis pathway of A. thaliana in three representative genotypes.Distribution of SNPs in three representative genotypes which have a low (RGR = 0.118), average (RGR = 0.475), and high (RGR = 2.02) growth rate. Metabolite names are shown in blue (with relative metabolite levels shown in cyan below them, wherever available), gene IDs in black and corresponding enzymes in orange. Activating SNPs are marked in green and inactivating SNPs in red, below the gene that they feature in (marked in black). The net fold‐change in flux (increase/decrease) through a reaction (with respect to the reference genotype) due to SNPs is given next to it, with a flux increase shown in green with an upward arrow and a flux decrease shown in red with a downward arrow. 2OG, 2‐oxoglutarate; DAHP, 3‐deoxy‐d‐arabino‐hept‐2‐ulosonate 7‐phosphate; DAHP synthase, 3‐deoxy‐7‐phosphoheptulonate synthase; DHAD, dihydroxy‐acid dehydratase; E4P, erythrose 4 phosphate; KARI, ketol‐acid reductoisomerase; PEP, phosphoenolpyruvate; PRAI, phosphoribosylanthranilate isomerase; PRT, anthranilate phosphoribosyltransferase.
Paper: SNPeffect: identifying functional roles of SNPs using metabolic networks. Debolina Sarkar, et al. Plant J. 2020 Jul;103(2):512-531. PMC9328443, F2
Pathway figure: SNPeffect: identifying functional roles of SNPs using metabolic networks
